Biosynthesis of cyclochlorotine, hydroxycyclochlorotine A, cyclotine, cyclochlorotine B and 1 more in Talaromyces islandicus

Organism: Talaromyces islandicus (NCBI taxon 28573)
Biosynthetic class: NRPS, Type I
Locus: CVMT01000002.1, positions 2181848-2216739
Annotation: completeness unknown, quality questionable.

Compounds
- cyclochlorotine: C24H31Cl2N5O7, 571.1601 Da; SMILES CC[C@H]1C(=O)N[C@H](C(=O)N[C@H](CC(=O)N[C@H](C(=O)N2C[C@H]([C@H]([C@H]2C(=O)N1)Cl)Cl)CO)C3=CC=CC=C3)CO; database ids npatlas:NPA09940, pubchem:57134655
- hydroxycyclochlorotine A: C25H33Cl2N5O7, 585.1757 Da; SMILES C[C@H]([C@H]1C(=O)N[C@H](C(=O)N[C@H](CC(=O)N[C@H](C(=O)N2C[C@H]([C@H]([C@H]2C(=O)N1)Cl)Cl)CO)C3=CC=CC=C3)CO)O; database ids npatlas:NPA015898
- cyclotine: C24H33N5O7, 503.2380 Da; SMILES CC[C@H]1C(=O)N[C@H](C(=O)N[C@H](CC(=O)N[C@H](C(=O)N2CCC[C@H]2C(=O)N1)CO)C3=CC=CC=C3)CO; database ids npatlas:NPA024675
- cyclochlorotine B: C24H32ClN5O7, 537.1990 Da; SMILES CC[C@H]1C(=O)N[C@H](C(=O)N[C@H](CC(=O)N[C@H](C(=O)N2CC[C@H]([C@H]2C(=O)N1)Cl)CO)C3=CC=CC=C3)CO; database ids npatlas:NPA024676
- deoxy-Cyclochlorotine: C24H31Cl2N5O6, 555.1651 Da; SMILES CC[C@H]1C(=O)N[C@H](C(=O)N[C@H](CC(=O)N[C@H](C(=O)N2C[C@H]([C@H]([C@H]2C(=O)N1)Cl)Cl)C)C3=CC=CC=C3)CO; database ids npatlas:NPA024677

Genes, in cluster order
- PISL3812_02619 (CRG85572.1; 5641 aa, - strand): nonribosomal peptide synthase, putative. predicted role: biosynthetic; domain order AMP-binding - PCP - Condensation_DCL - AMP-binding - PCP - Condensation_DCL - AMP-binding - PCP - Condensation_DCL - AMP-binding - PCP - Condensation_DCL - AMP-binding - PCP - Condensation_DCL
- PISL3812_02620 (CRG85573.1; 300 aa, + strand): hypothetical protein. predicted role: biosynthetic, additional; domains DUF3328
- PISL3812_02621 (CRG85574.1; 997 aa, - strand): hypothetical protein. predicted role: biosynthetic, additional; domains DUF3328
- PISL3812_02622 (CRG85575.1; 252 aa, + strand): hypothetical protein
- PISL3812_02623 (CRG85576.1; 261 aa, - strand): hypothetical protein. predicted role: biosynthetic, additional; domains DUF3328
- PISL3812_02624 (CRG85577.1; 1553 aa, + strand): hypothetical protein. predicted role: transport

Assembly line
Modules named Unk have no recorded position, so they may be out of order or listed twice.
Module Unk01 on PISL3812_02619 (NRPS type1): adenylation selecting serine [Structure-based inference [PMID 26954535]]
Module Unk02 on PISL3812_02619 (NRPS type1): adenylation selecting 3S,4R-dichloroproline, 3R-chloroproline, proline [Structure-based inference [PMID 26954535]]
Module Unk03 on PISL3812_02619 (NRPS type1): adenylation selecting 2-aminobutyric acid [Structure-based inference [PMID 26954535]]
Module Unk04 on PISL3812_02619 (NRPS type1): adenylation selecting serine, alanine [Structure-based inference [PMID 26954535]]
Module Unk05 on PISL3812_02619 (NRPS type1): adenylation selecting R-beta-phenylalanine [Structure-based inference [PMID 26954535]]

References: PMID 26954535, PMID 33736433